Biosynthesis of iron-sulfur clusters

Organism: Bacillus subtilis 168
Source: SubtiWiki functional category

Parent categories: Metabolism > Additional metabolic pathways > Iron metabolism

Genes and their functions:
- fra (BSU_05750): intracellular iron channeling, biosynthesis of iron-sulfur clusters
   product: frataxin-like protein
   reaction: transfers iron onto the B. subtilis SUF system (sufU-sufS) for iron-sulfur cluster biosynthesis [PMID 21744456]
   cofactors: Fe(2+) is bound with high affinity [PMID 20087498]
- nfu (BSU_32220): assembly of Fe-S clusters
   product: Fe-S carrier
- sufA (BSU_32160): assembly of Fe-S clusters
   product: Fe-S carrier
   cofactors: Fe-S cluster [PMID 29292548]
- sufB (BSU_32670): synthesis of iron-sulfur clusters
   product: FeS scaffold
   reaction: synthesis of Fe-S-clusters (the sufB-sufC-sufD complex) [PMID 29292548]
   cofactors: Fe-S cluster [PMID 29292548]
   essential: yes
- sufC (BSU_32710): synthesis of Fe-S clusters
   product: ABC transporter (ATP-binding protein)
   reaction: synthesis of Fe-S-clusters (the sufB-sufC-sufD complex) [PMID 29292548]
   modification: phosphorylated on ser/ thr/ tyr [PMID 16493705]
   essential: yes
- sufD (BSU_32700): synthesis of Fe-S-clusters
   product: FeS scaffold
   reaction: synthesis of Fe-S-clusters (the sufB-sufC-sufD complex) [PMID 29292548]
   localization: cytoplasm (homogeneous) [PMID 16479537]
   essential: yes
- sufS (BSU_32690): formation of iron-sulfur clusters in proteins
   product: cysteine desulfurase
   EC: 2.8.1.7
   reaction: transfer of iron to sufU  [PMID 21236255]; [sulfur carrier]-H + L-cysteine => [sulfur carrier]-SH + L-alanine (according to UniProt)
   cofactors: pyridoxalphosphate [PMID 25447671]
   effectors: interaction with sufU enhances the activity of sufS 40-fold [PMID 20097860]
   essential: yes
- sufU (BSU_32680): transfer of sulfur from sufS to sufB
   product: sulfur shuttle protein
   EC: 2.-.-.-
   reaction: transfer of sulfur from SufS to sufB [PMID 29292548]
   cofactors: zinc [PMID 24321018]
   essential: yes
- yitW (BSU_11160): assembly of iron-sulphur clusters
   product: iron-sulphur cluster assembly factor
